A KEGG ortholog group

## Pathways
- Cytokine-cytokine receptor interaction (map04060)
- Viral protein interaction with cytokine and cytokine receptor (map04061)
- Chemokine signaling pathway (map04062)
- NF-kappa B signaling pathway (map04064)

## Functional classification
- KEGG Orthology (KO) > Brite Hierarchies > Protein families: signaling and cellular processes > Cytokines and neuropeptides
- Cytokines and neuropeptides > Cytokines > Chemokines

The ortholog described above: C-C motif chemokine 19
KEGG ortholog K05512
Symbol: CCL19, ELC

## Genes in model organisms
- Homo sapiens (human): CCL19
- Mus musculus (house mouse): Gm2023, Gm2457, Ccl19
- Rattus norvegicus (rat): Ccl19
- Danio rerio (zebrafish): ccl19b

## References
- Rossi DL et al. Identification through bioinformatics of two new macrophage proinflammatory human chemokines: MIP-3alpha and MIP-3beta. J Immunol 158:1033-6 (1997) PMID:9013939
